# deoxyribose-phosphate aldolase
KEGG ortholog K01619
Symbol: deoC, DERA
EC: 4.1.2.4

[Reactions catalysed]
  2-Deoxy-D-ribose 5-phosphate <=> D-Glyceraldehyde 3-phosphate + Acetaldehyde (R01066)

[Pathways]
  Pentose phosphate pathway (map00030)
  Metabolic pathways (map01100)

[Functional classification]
  Enzymes > 4. Lyases > 4.1  Carbon-carbon lyases > 4.1.2  Aldehyde-lyases > 4.1.2.4  deoxyribose-phosphate aldolase

[Genes in model organisms]
  Homo sapiens (human): DERA
  Mus musculus (house mouse): Dera
  Drosophila melanogaster (fruit fly): Dera
  Caenorhabditis elegans (nematode): F09E5.3
  Escherichia coli K-12 MG1655: deoC
  Bacillus subtilis subsp. subtilis 168: deoC
  Rattus norvegicus (rat): Dera
  Danio rerio (zebrafish): dera
  Mycobacterium tuberculosis H37Rv: deoC
  Synechocystis sp. PCC 6803: deoC

[Cross-references]
  COG: COG0274
  GO: 0004139

[References]
  Valentin-Hansen P et al. The primary structure of Escherichia coli K12 2-deoxyribose 5-phosphate aldolase. Nucleotide sequence of the deoC gene and the amino acid sequence of the enzyme. Eur J Biochem 125:561-6 (1982) PMID:6749498
